4-methyl-4-sulfanylpentan-2-ol-[Cys] conjugate (cpd33703) in ModelSEED biochemistry

formula C9H19NO3S, charge 0, mass 221.314; SMILES CC(O)CC(C)(C)SC[C@H]([NH3+])C(=O)[O-]; InChIKey WQUSMKBSRKEEOG-MLWJPKLSSA-N

Synonyms: S-(4-hydroxy-2-methylpentan-2-yl)-L-cysteine

MetaCyc CPD-21121

Formed in:
- H2O + 4-methyl-4-sulfanylpentan-2-ol-[CysGly] conjugate <=> Glycine + 4-methyl-4-sulfanylpentan-2-ol-[Cys] conjugate (rxn42822)
Consumed in:
- H2O + 4-methyl-4-sulfanylpentan-2-ol-[Cys] conjugate <=> NH3 + Pyruvate + 4-methyl-4-sulfanylpentan-2-ol (rxn43722)
- 4-methyl-4-sulfanylpentan-2-ol-[Cys] conjugate <=> Dehydroalanine + 4-methyl-4-sulfanylpentan-2-ol (rxn45710)